Type: protein
Organism: Homo sapiens

Targets:
1. [this protein] up-regulates the activity of STX11 by binding. PMID 28265073
2. [this protein] is a component of STX11-VAMP8 SNARE complex (complex). PMID 22767500

Regulator: STXBP2
Identifier: Q15833
Protein name: Syntaxin-binding protein 2